SynGO synapse annotation of Gpr151
GO-CAM causal activity model. Organism: Mus musculus.
Rationale: Figure 1, S3: immunogold labeling of GPR151 and electron microscopy of the interpeduncular nucleus (IPN) of mouse brains showed synaptic localization of GPR151 mostly at the plasma membrane with a minor proportion of GPR151 observed at SVs and active zones. Distribution in n=50 synaptic terminals from 3 WT mice that contained an active zone; 74% of particles at plasma membrane, 5% at AZ, 10% at SV, 1% at DCV (remaining particles were classified as 'other'). Fig. S2a,b: The majority of GPR151-expressing neurons (70%) are cholinergic neurons. Based on the known transmembrane topology of this protein, "integral component of ... membrane" term was selected.. Experimental description: Supplemental Figure S3 shows the schematic of the brain area dissected for EM (referring to mouse brain used in Figure 1). "Representative micrographs of pre-embedding immunogold EM analyses showing GPR151 immunogold particles at habenular terminals of WT mice indicating synaptic ..." Supplemental M&M: "A combination of three different GPR151 antibodies (30 ug of rabbit polyclonal anti-GPR151 (Sigma, RRID:AB_10743863), 10 ug of goat polyclonal anti-GPR151 (Santa Cruz, RRID:AB_2113821) and 20 ul of mouse polyclonal anti-GPR151 (Sigma, RRID:AB_10608138) were coupled to 15 mg of beads per sample during 24 hr at 37°C in 1.5 ml volume."

Annotated activities:
1. activity of Gpr151 [PMID 32098843]
   occurs in: synaptic vesicle membrane (part of midbrain) [PMID 32098843]

Gene products: Gpr151